Reaction: 633.1 UTP + 949.6 GTP + 585.3 CTP + 770.6 ATP = 2938.6 diphosphate + 1000 mRNA
Not balanced or not checked.

The same reaction in each source database:
- ModelSEED: 0.7706 ATP + 0.9496 GTP + 0.5853 CTP + 0.6331 UTP = 2.9386 PPi + mRNA

Names: mRNA synthesis; mRNA synthesis (gram positive)

Source identifiers: ModelSEED rxn05295
MetaNetX MNXR144565
